MNXR117530: TDP-4-keto-2,6-dideoxy-D-glucose 3,4-dehydratase

Reaction: 2 a reduced ferredoxin [iron-sulfur] cluster (MNXM169) + 2 H(+) (MNXM1) + dTDP-4-dehydro-2,6-dideoxy-alpha-D-glucose (MNXM5728) = 2 an oxidized ferredoxin [iron-sulfur] cluster (MNXM178) + dTDP-4-dehydro-2,3,6-trideoxy-alpha-D-hexopyranose (MNXM7332) + H2O (WATER)
Mass and charge balanced.
Compounds:
- a reduced ferredoxin [iron-sulfur] cluster (MNXM169; metacycM:Reduced-ferredoxins), Fe2S2*8, charge 1, SMILES [*][*][Fe+2]1([*][*])[S-2][Fe+3]([*][*])([*][*])[S-2]1
- H(+) (MNXM1; mnx:PROTON), H, charge 1, SMILES [H+]
- dTDP-4-dehydro-2,6-dideoxy-alpha-D-glucose (MNXM5728; chebi:84537), C16H22N2O14P2, charge -2, SMILES CC1=CN([C@H]2C[C@H](O)[C@@H](COP(=O)([O-])OP(=O)([O-])O[C@@H]3C[C@@H](O)C(=O)[C@@H](C)O3)O2)C(=O)NC1=O
- an oxidized ferredoxin [iron-sulfur] cluster (MNXM178; metacycM:Oxidized-ferredoxins), Fe2S2*8, charge 2, SMILES [*][*][Fe+3]1([*][*])[S-2][Fe+3]([*][*])([*][*])[S-2]1
- dTDP-4-dehydro-2,3,6-trideoxy-alpha-D-hexopyranose (MNXM7332; chebi:90944), C16H22N2O13P2, charge -2, SMILES CC1=CN([C@H]2C[C@H](O)[C@@H](COP(=O)([O-])OP(=O)([O-])O[C@@H]3CCC(=O)[C@@H](C)O3)O2)C(=O)NC1=O
- H2O (WATER; mnx:WATER), H2O, charge 0, SMILES [H]O[H]
EC numbers: 4.2.1.164 (dTDP-4-dehydro-2,6-dideoxy-D-glucose 3-dehydratase)

The same reaction in each source database:
- MetaCyc RXN-12406 (TDP-4-keto-2,6-dideoxy-D-glucose 3,4-dehydratase; TDP-4-oxo-2,6-dideoxy-D-glucose 3,4-dehydratase): dTDP-4-dehydro-2,6-dideoxy-alpha-D-threo-hexopyranose + 2 a reduced ferredoxin [iron-sulfur] cluster + 2 H+ => dTDP-4-dehydro-2,3,6-trideoxy-alpha-D-hexopyranose + H2O + 2 an oxidized ferredoxin [iron-sulfur] cluster
